SynGO synapse annotation of Slc18a2
Organism: Rattus norvegicus
Type: Gene Ontology causal activity model
Rationale: Post-synaptic vesicles likely involved in dendritic release.. Experimental description: Materials and Methods $ Sprague Dawley Rats

Annotated activities:
1. activity of Slc18a2 [PMID 8753875]
   occurs in: postsynapse (part of dopaminergic synapse (part of ventral tegmental area)) [PMID 8753875]

Gene products: Slc18a2